# Tectb
Organism: Mus musculus
Protein name: Beta-tectorin

Ligands in cell-cell communication lists:
1. Ceacam16 (Cell adhesion molecule CEACAM16): listed by CellTalkDB, ConnectomeDB2025, LIANA mouse consensus; PMID 25080593